Text mining of the figure suggests these Homo sapiens genes: IGF1, IGF2, IGF2R, IGF1R, INSR, SHC1, GRB2, PTEN, BAD, MTOR, EIF4EBP1, EIF4E, EIF4B

Caption: The IGF pathway.
Paper: Insulin-like Growth Factor: Current Concepts and New Developments in Cancer Therapy. Erin R. King, et al. Recent Pat Anticancer Drug Discov. ;7(1):14-30. PMC3724215, F1
Pathway figure: IGF pathway
